Reaction: NADH + L Sorbose = L-glucitol + NAD(+)
Not balanced or not checked.

The same reaction in each source database:
- BiGG: H+ + Nicotinamide adenine dinucleotide - reduced + L Sorbose C6H12O6 = Nicotinamide adenine dinucleotide + L Sorbitol C6H14O6

Names: L sorbitol dehydrogenase L sorbose producing; L-iditol 2-dehydrogenase
EC numbers: 1.1.1.14 (L-iditol 2-dehydrogenase)
Source identifiers: BiGG SBTD_L
MetaNetX MNXR146385
